Candidate Homo sapiens genes, from OCR of the figure and alias matching: PEX7, PEX5, AGPS, FAR1

Caption: Biosynthetic pathway of plasmalogens and RCDP types based on gene mutation. Plasmalogen biosynthesis primarily occurs in the peroxisome. The type of RCDP is defined by which gene is mutated. Approximately 80% of RCDP is RCDP1, containing mutations in the peroxisomal biogenesis factor 7 (PEX7) gene that is responsible for importing alkylglycerone phosphate synthase (AGPS) into the peroxisome in complex with PEX5. Mutations in PEX5 are rare, but result in RCDP5. Mutations in the fatty alcohol reductase 1 (FAR1) gene, involved in the conversion of fatty acids to fatty alcohols needed for ether synthesis, result in RCDP4 which is also rare. Mutations in the genes dihydroxyacetone phosphate acyltransferase (DHAPAT) or AGPS result in RCDP types 2 and 3, respectively. Once the 1‐O‐alkyl‐DHAP plasmalogen precursor is synthesized in the peroxisome, it is exported to the endoplasmic reticulum where a series of enzymes, including TMEM189, complete the remaining enzymatic steps resulting in vinyl‐ether plasmalogens. PPI‐1011 was engineered to be an orally bioavailable plasmalogen precursor that bypasses the peroxisomal portion of the biosynthetic pathway, entering downstream of all known RCDP mutations where it can be converted to target plasmalogens by the endoplasmic reticulum
Paper: First‐In‐Human Safety, Tolerability, and Pharmacokinetics of PPI‐1011, a Synthetic Plasmalogen Precursor. Tara Smith, et al. Clin Transl Sci. 2025 Mar;18(3). PMC11906485, F1
Pathway figure: Biosynthetic pathway of plasmalogens and RCDP types based on gene mutation
